Curated chemical-gene interactions, Comparative Toxicogenomics Database (part 1 of 2)
Organism: Homo sapiens

The compound results in decreased expression of mRNA:
- ABCD3, ADARB1, AQP3, BDNF, COL18A1, CTDSPL, DDX24, DHCR7, EBP, ERG28, FGFR3, GNPDA1, HACL2, HMGCR, HS2ST1, ID3, IDI1, IFT25, IGFBP7, ISL1, LSS, LUC7L3, NR2F1, NR4A2, NRTN, PDE4DIP, PDSS2, PRPF4, SKP2, SOX9, SPARC, SPAST, SRGAP2, TNS3, TOP2A, ZBED2 (PMID 16704987)
- ABCG1 (PMID 16730733)
- APOA1 (PMID 7983038)
- FADS2 (PMID 21457203)
- PPARG (PMID 11172467)
- RETN (PMID 15949695)

The compound results in increased expression of mRNA:
- ARHGDIA, ATF3, DDIT4, EGR1, FOSL1, GCLC, GCLM, HMOX1, ITGA6, JUN, KLF5, MAFF, PHLDA1, PMAIP1, PSAT1, PTP4A1, RAPGEF2, SLC7A11, SNAI2, SQSTM1, STC2, TNFRSF12A, YWHAZ (PMID 16704987)
- MMP13, MMP2, MMP9 (PMID 16185265)
- FAS, FASLG (PMID 19720122)
- PLA2G4A, PTGS2 (PMID 15878913)
- PPARA, PPARD (PMID 11172467)
- SERPINB2, VEGFA (PMID 18388244)
- CPT1A (PMID 15307955)
- FOS (PMID 10864209)
- KLF6 (PMID 22486562)
- SCD (PMID 21457203)
- SOD2 (PMID 12031898)

The compound results in increased expression of protein:
- ITGA2B, ITGB3, SELP (PMID 18413191)
- FAS, FASLG (PMID 19720122)
- PLA2G4A, PTGS2 (PMID 15878913)
- F3 (PMID 27556861)
- KLF6 (PMID 22486562)
- PPARA (PMID 11172467)

The compound results in increased activity of protein:
- CASP3 (PMID 16704987)
- CASP8 (PMID 19720122)
- CASP9 (PMID 19540902)
- CSK (PMID 18388244)
- GCLC (PMID 17092368)
- PTGS1 (PMID 19751497)
- PTGS2 (PMID 21163909)
- TRPV4 (PMID 20956320)

The compound results in decreased activity of protein:
- CYP1A2, CYP2C19, CYP2C9, CYP2E1, CYP3A4 (PMID 16978661)
- CES1 (PMID 19761868)
- PON1 (PMID 15375178)

The compound results in increased secretion of protein:
- MMP13, MMP2, MMP9 (PMID 16185265)
- CXCL8 (PMID 21457203)
- IL6 (PMID 20436887)
- INS (PMID 17192482)
- MPO (PMID 3111576)

The compound affects the localization of protein:
- BAX (PMID 19540902)
- CSK (PMID 18388244)
- CYCS (PMID 19720122)

The compound results in decreased expression of protein:
- BCL2, BCL2L1 (PMID 19540902)
- PPARG (PMID 11172467)

The compound results in increased phosphorylation of protein:
- ATF2 (PMID 19720122)
- MAPT (PMID 12605413)

The compound results in increased cleavage of protein:
- BID (PMID 19720122)
- PARP1 (PMID 19540902)

The compound binds to protein:
- NR1H4 (PMID 15307955)
- RXRA (PMID 16258897)

The compound results in increased degradation of protein:
- ABCA1 (PMID 16118212)

The compound results in increased degradation of protein alternative form:
- CASP3 (PMID 19540902)

The compound results in decreased phosphorylation of protein:
- FOS (PMID 19720122)

The compound results in increased expression of mRNA alternative form:
- KLF6 (PMID 22486562)

The compound results in increased localization of protein:
- NCF1 (PMID 20832062)

Interactions in context:
- the compound inhibits the reaction [APOA1 protein affects the reaction [ABCA1 protein results in increased transport of Cholesterol]] (PMID 16118212)
- the compound inhibits the reaction [APOA1 protein affects the reaction [ABCA1 protein results in increased transport of Phospholipids]] (PMID 16118212)
- the compound promotes the reaction [GW 4064 results in increased expression of ABCB11 mRNA] (PMID 15307955)
- AHR affects the reaction [Tetrachlorodibenzodioxin promotes the reaction [PLA2G4A protein results in increased secretion of the compound]] (PMID 19162293)
- ALOX12 protein results in increased metabolism of the compound (PMID 17027136)
- [TP53 protein results in increased expression of ALOX12B mRNA] which results in increased metabolism of the compound (PMID 30258081)
- ALOX15 protein affects the metabolism of the compound (PMID 8305483)
- ALOX15 protein results in increased metabolism of the compound (PMID 23872364)
- [IL4 protein co-treated with the compound] results in increased activity of ALOX15 protein (PMID 11861792)
- [IL4 protein co-treated with the compound] results in increased expression of ALOX15 mRNA (PMID 11861792)
- ALOX5 protein results in increased metabolism of the compound (PMID 18295198)
- the compound inhibits the reaction [L 708714 binds to ALOX5 protein] (PMID 7577949)
- CJ 13610 inhibits the reaction [ALOX5 protein results in increased metabolism of the compound] (PMID 18295198)
- [sodium arsenite co-treated with Platelet Activating Factor co-treated with the compound] results in increased phosphorylation of and results in increased activity of ALOX5 protein (PMID 10779545)
- [Sorbitol co-treated with Calcimycin co-treated with the compound] affects the localization of ALOX5 protein (PMID 11698504)
- [TP53 protein results in increased expression of ALOX5 mRNA] which results in increased metabolism of the compound (PMID 30258081)
- zileuton inhibits the reaction [ALOX5 protein results in increased metabolism of the compound] (PMID 18295198)
- [zileuton results in decreased activity of ALOX5 protein] which affects the abundance of the compound (PMID 9495842)
- [zileuton results in decreased activity of ALOX5 protein] which results in decreased susceptibility to the compound (PMID 7592874)
- APOE gene mutant form promotes the reaction [the compound results in increased abundance of 11-dehydro-thromboxane B2] (PMID 20530721)
- Aspirin inhibits the reaction [APOE gene mutant form promotes the reaction [the compound results in increased abundance of 11-dehydro-thromboxane B2]] (PMID 20530721)
- dazoxiben inhibits the reaction [APOE gene mutant form promotes the reaction [the compound results in increased abundance of 11-dehydro-thromboxane B2]] (PMID 20530721)
- tempol inhibits the reaction [APOE gene mutant form promotes the reaction [the compound results in increased abundance of 11-dehydro-thromboxane B2]] (PMID 20530721)
- [1,1,1,2,2-pentafluoro-7-phenylheptan-3-one co-treated with Orlistat] inhibits the reaction [APP protein modified form results in increased secretion of the compound] (PMID 28721267)
- APP protein modified form results in increased secretion of the compound (PMID 28721267)
- the compound inhibits the reaction [Quercetin results in increased phosphorylation of ATF1 protein] (PMID 20551291)
- 4-(4-fluorophenyl)-2-(4-hydroxyphenyl)-5-(4-pyridyl)imidazole inhibits the reaction [the compound results in increased phosphorylation of ATF2 protein] (PMID 19720122)
- [the compound co-treated with Iron] results in increased expression of BAD protein (PMID 30626086)
- Plant Extracts inhibits the reaction [[the compound co-treated with Iron] results in increased expression of BAD protein] (PMID 30626086)
- 1,2-bis(2-aminophenoxy)ethane N,N,N',N'-tetraacetic acid acetoxymethyl ester inhibits the reaction [the compound affects the localization of BAX protein] (PMID 19540902)
- 4-(4-fluorophenyl)-2-(4-hydroxyphenyl)-5-(4-pyridyl)imidazole inhibits the reaction [the compound affects the localization of BAX protein] (PMID 19540902)
- [the compound co-treated with Iron] results in increased expression of BAX protein (PMID 30626086)
- benzyloxycarbonylleucyl-leucyl-leucine aldehyde inhibits the reaction [the compound affects the localization of BAX protein] (PMID 19540902)
- MAPK14 mutant form inhibits the reaction [the compound affects the localization of BAX protein] (PMID 19540902)
- MAPK8 mutant form inhibits the reaction [the compound affects the localization of BAX protein] (PMID 19540902)
- Plant Extracts inhibits the reaction [[the compound co-treated with Iron] results in increased expression of BAX protein] (PMID 30626086)
- pyrazolanthrone inhibits the reaction [the compound affects the localization of BAX protein] (PMID 19540902)
- 1,2-bis(2-aminophenoxy)ethane N,N,N',N'-tetraacetic acid acetoxymethyl ester inhibits the reaction [the compound results in decreased expression of BCL2 protein] (PMID 19540902)
- 4-(4-fluorophenyl)-2-(4-hydroxyphenyl)-5-(4-pyridyl)imidazole inhibits the reaction [the compound results in decreased expression of BCL2 protein] (PMID 19540902)
- [the compound co-treated with Iron] results in decreased expression of BCL2 protein (PMID 19620254)
- benzyloxycarbonylleucyl-leucyl-leucine aldehyde inhibits the reaction [the compound results in decreased expression of BCL2 protein] (PMID 19540902)
- MAPK14 mutant form inhibits the reaction [the compound results in decreased expression of BCL2 protein] (PMID 19540902)
- MAPK8 mutant form inhibits the reaction [the compound results in decreased expression of BCL2 protein] (PMID 19540902)
- pyrazolanthrone inhibits the reaction [the compound results in decreased expression of BCL2 protein] (PMID 19540902)
- Resveratrol inhibits the reaction [[the compound co-treated with Iron] results in decreased expression of BCL2 protein] (PMID 19620254)
- 1,2-bis(2-aminophenoxy)ethane N,N,N',N'-tetraacetic acid acetoxymethyl ester inhibits the reaction [the compound results in decreased expression of BCL2L1 protein] (PMID 19540902)
- 4-(4-fluorophenyl)-2-(4-hydroxyphenyl)-5-(4-pyridyl)imidazole inhibits the reaction [the compound results in decreased expression of BCL2L1 protein] (PMID 19540902)
- [the compound co-treated with Iron] results in decreased expression of BCL2L1 protein (PMID 19620254, 27916511, 30626086)
- benzyloxycarbonylleucyl-leucyl-leucine aldehyde inhibits the reaction [the compound results in decreased expression of BCL2L1 protein] (PMID 19540902)
- Drugs, Chinese Herbal inhibits the reaction [[the compound co-treated with Iron] results in decreased expression of BCL2L1 protein] (PMID 27916511)
- MAPK14 mutant form inhibits the reaction [the compound results in decreased expression of BCL2L1 protein] (PMID 19540902)
- MAPK8 mutant form inhibits the reaction [the compound results in decreased expression of BCL2L1 protein] (PMID 19540902)
- Plant Extracts inhibits the reaction [[the compound co-treated with Iron] results in decreased expression of BCL2L1 protein] (PMID 27916511, 30626086)
- pyrazolanthrone inhibits the reaction [the compound results in decreased expression of BCL2L1 protein] (PMID 19540902)
- Resveratrol inhibits the reaction [[the compound co-treated with Iron] results in decreased expression of BCL2L1 protein] (PMID 19620254)
- FADD protein promotes the reaction [the compound results in increased cleavage of BID protein] (PMID 19720122)
- 1,2-bis(2-aminophenoxy)ethane N,N,N',N'-tetraacetic acid acetoxymethyl ester inhibits the reaction [the compound results in increased degradation of CASP3 protein alternative form] (PMID 19540902)
- [the compound co-treated with Iron] results in decreased expression of CASP3 protein (PMID 19620254)
- [the compound co-treated with Iron] results in increased cleavage of CASP3 protein (PMID 27916511)
- [the compound co-treated with Iron] results in increased expression of CASP3 protein modified form (PMID 30626086)
- Drugs, Chinese Herbal inhibits the reaction [[the compound co-treated with Iron] results in increased cleavage of CASP3 protein] (PMID 27916511)
- FADD protein promotes the reaction [the compound results in increased activity of CASP3 protein] (PMID 19720122)
- Plant Extracts inhibits the reaction [[the compound co-treated with Iron] results in increased cleavage of CASP3 protein] (PMID 27916511)
- Plant Extracts inhibits the reaction [[the compound co-treated with Iron] results in increased expression of CASP3 protein modified form] (PMID 30626086)
- Resveratrol inhibits the reaction [[the compound co-treated with Iron] results in decreased expression of CASP3 protein] (PMID 19620254)
- FADD protein promotes the reaction [the compound results in increased activity of CASP8 protein] (PMID 19720122)
- the compound inhibits the reaction [Lipopolysaccharides results in increased expression of CD40 mRNA] (PMID 15684433)
- [the compound co-treated with ferric chloride] results in decreased activity of CES1 protein (PMID 37353134)
- [CES1 protein results in increased hydrolysis of glyceryl 2-arachidonate] which results in increased chemical synthesis of the compound (PMID 21049984)
- epigallocatechin gallate inhibits the reaction [[the compound co-treated with ferric chloride] results in decreased activity of CES1 protein] (PMID 37353134)
- [CES2 protein results in increased hydrolysis of glyceryl 2-arachidonate] which results in increased chemical synthesis of the compound (PMID 21049984)
- CNR2 protein affects the reaction [the compound results in increased expression of CXCL8 protein] (PMID 15115777)
- CYP1A1 protein affects the metabolism of the compound (PMID 15258110)
- CYP1A2 protein results in increased metabolism of the compound (PMID 12675279)
- CYP1B1 protein affects the metabolism of the compound (PMID 15258110)
- CYP2B6 protein results in increased metabolism of the compound (PMID 12675279)
- CYP2C19 gene SNP affects the susceptibility to [Adenosine Diphosphate co-treated with the compound] (PMID 18004210)
- CYP2C19 protein results in increased metabolism of the compound (PMID 12675279)
- CYP2C19 protein results in increased metabolism of [the compound co-treated with NADP] (PMID 16978661)
- CYP2C8 protein results in increased metabolism of the compound (PMID 12675279)
- CYP2C9 protein results in increased metabolism of the compound (PMID 12675279)
- CYP2C9 protein results in increased metabolism of [the compound co-treated with NADP] (PMID 16978661)
- Sulfaphenazole inhibits the reaction [CYP2C9 protein results in increased metabolism of the compound] (PMID 12675279)
- CYP2D6 protein results in increased metabolism of the compound (PMID 12675279)
- 2-(2-amino-3-methoxyphenyl)-4H-1-benzopyran-4-one inhibits the reaction [the compound promotes the reaction [CYP2E1 protein results in increased expression of KLF6 mRNA]] (PMID 22486562)
- allyl sulfide inhibits the reaction [the compound promotes the reaction [CYP2E1 protein results in increased expression of KLF6 mRNA]] (PMID 22486562)
- allyl sulfide inhibits the reaction [CYP2E1 protein promotes the reaction [the compound results in increased expression of KLF6 mRNA alternative form]] (PMID 22486562)
- allyl sulfide inhibits the reaction [CYP2E1 protein results in increased susceptibility to [ferric nitrilotriacetate co-treated with the compound]] (PMID 12086689)
- [the compound co-treated with ferric nitrilotriacetate co-treated with Ethanol] results in increased expression of CYP2E1 protein (PMID 17034788)
- [[the compound co-treated with ferric nitrilotriacetate co-treated with Ethanol] results in increased expression of CYP2E1 protein] which results in increased expression of KRT18 protein (PMID 17034788)
- [[the compound co-treated with ferric nitrilotriacetate co-treated with Ethanol] results in increased expression of CYP2E1 protein] which results in increased expression of KRT8 protein (PMID 17034788)
- the compound inhibits the reaction [CYP2E1 protein results in decreased expression of KLF6 mRNA alternative form] (PMID 22486562)
- the compound promotes the reaction [CYP2E1 protein results in increased expression of KLF6 mRNA] (PMID 22486562)
- the compound promotes the reaction [CYP2E1 protein results in increased expression of KLF6 mRNA alternative form] (PMID 22486562)
- Cadmium Chloride affects the reaction [CYP2E1 protein results in increased susceptibility to the compound] (PMID 12566070)
- [CYP2E1 protein co-treated with the compound] results in increased expression of KLF6 protein (PMID 22486562)
- [CYP2E1 protein co-treated with Hydrogen Peroxide co-treated with the compound] results in increased expression of KLF6 protein (PMID 22486562)
- [CYP2E1 protein co-treated with Vitamin K 3 co-treated with the compound] results in increased expression of KLF6 protein (PMID 22486562)
- CYP2E1 protein promotes the reaction [the compound results in increased expression of KLF6 mRNA alternative form] (PMID 22486562)
- CYP2E1 protein results in increased susceptibility to [ferric nitrilotriacetate co-treated with the compound] (PMID 12086689, 21352821)
- CYP2E1 results in increased susceptibility to the compound (PMID 12566070)
- CYP2E1 results in increased susceptibility to [the compound co-treated with Zinc Sulfate] (PMID 12566070)
- Ditiocarb inhibits the reaction [CYP2E1 protein results in increased susceptibility to [ferric nitrilotriacetate co-treated with the compound]] (PMID 12086689)
- Mn(III) 5,10,15,20-tetrakis(N-methylpyridinium-2-yl)porphyrin inhibits the reaction [CYP2E1 protein results in increased susceptibility to [ferric nitrilotriacetate co-treated with the compound]] (PMID 12086689)
- pyrazolanthrone inhibits the reaction [the compound promotes the reaction [CYP2E1 protein results in increased expression of KLF6 mRNA]] (PMID 22486562)
- SB 203580 promotes the reaction [the compound promotes the reaction [CYP2E1 protein results in increased expression of KLF6 mRNA]] (PMID 22486562)
- Vitamin E inhibits the reaction [the compound promotes the reaction [CYP2E1 protein results in increased expression of KLF6 mRNA]] (PMID 22486562)
- Vitamin E inhibits the reaction [CYP2E1 protein promotes the reaction [the compound results in increased expression of KLF6 mRNA alternative form]] (PMID 22486562)
- Wortmannin inhibits the reaction [the compound promotes the reaction [CYP2E1 protein results in increased expression of KLF6 mRNA]] (PMID 22486562)
- Zinc Sulfate inhibits the reaction [CYP2E1 results in increased susceptibility to the compound] (PMID 12566070)
- the compound inhibits the reaction [CYP2J2 protein results in decreased methylation of Astemizole] (PMID 12386130)
- CYP3A4 protein results in increased metabolism of the compound (PMID 12675279)
- Ketoconazole inhibits the reaction [CYP3A4 protein results in increased metabolism of the compound] (PMID 12675279)
- CYP4A11 protein results in increased hydroxylation of the compound (PMID 30259074)
- CYP4F2 protein results in increased hydroxylation of the compound (PMID 30259074)
- rubiarbonone C inhibits the reaction [CYP4F2 protein results in increased hydroxylation of the compound] (PMID 30259074)
- CYP4F3 protein alternative form results in increased hydroxylation of the compound (PMID 30259074)
- rubiarbonone C inhibits the reaction [CYP4F3 protein alternative form results in increased hydroxylation of the compound] (PMID 30259074)
- the compound promotes the reaction [Quercetin results in decreased phosphorylation of EIF4EBP3 protein] (PMID 20551291)
- [geraniol results in decreased activity of FADS1 protein] which results in decreased chemical synthesis of the compound (PMID 16462894)
- 1,2-bis(2-aminophenoxy)ethane N,N,N',N'-tetraacetic acid acetoxymethyl ester inhibits the reaction [the compound results in increased expression of FAS protein] (PMID 19720122)
- 4-(4-fluorophenyl)-2-(4-hydroxyphenyl)-5-(4-pyridyl)imidazole inhibits the reaction [the compound results in increased expression of FAS protein] (PMID 19720122)
- Acetylcysteine inhibits the reaction [the compound results in increased expression of FAS protein] (PMID 19720122)
- FOS protein affects the reaction [MAP2K1 protein inhibits the reaction [the compound results in increased expression of FAS protein]] (PMID 19720122)
- JUN protein affects the reaction [the compound results in increased expression of FAS protein] (PMID 19720122)
- MAP2K1 protein inhibits the reaction [the compound results in increased expression of FAS protein] (PMID 19720122)
- 1,2-bis(2-aminophenoxy)ethane N,N,N',N'-tetraacetic acid acetoxymethyl ester inhibits the reaction [the compound results in increased expression of FASLG protein] (PMID 19720122)
- 4-(4-fluorophenyl)-2-(4-hydroxyphenyl)-5-(4-pyridyl)imidazole inhibits the reaction [the compound results in increased expression of FASLG protein] (PMID 19720122)
- Acetylcysteine inhibits the reaction [the compound results in increased expression of FASLG protein] (PMID 19720122)
- FOS protein affects the reaction [MAP2K1 protein inhibits the reaction [the compound results in increased expression of FASLG protein]] (PMID 19720122)
- JUN protein affects the reaction [the compound results in increased expression of FASLG protein] (PMID 19720122)
- MAP2K1 protein inhibits the reaction [the compound results in increased expression of FASLG protein] (PMID 19720122)
- [the compound co-treated with Quercetin co-treated with benzyloxycarbonylleucyl-leucyl-leucine aldehyde] results in decreased expression of FOS protein (PMID 20551291)
- the compound inhibits the reaction [Quercetin results in increased expression of FOS protein] (PMID 20551291)
- Flurbiprofen inhibits the reaction [the compound results in increased expression of FOS mRNA] (PMID 10864209)
- N-(2-(4-bromocinnamylamino)ethyl)-5-isoquinolinesulfonamide inhibits the reaction [the compound results in increased expression of FOS mRNA] (PMID 10864209)
- [Iodoacetates results in decreased activity of GPX1 protein] which affects the metabolism of the compound (PMID 11115402)
- the compound promotes the reaction [Sodium Selenite results in increased expression of and results in increased activity of GPX4 protein] (PMID 14642406)
- [Iodoacetates results in decreased activity of GPX4 protein] which affects the metabolism of the compound (PMID 11115402)
- [SB 216763 results in decreased activity of GSK3B protein] results in decreased susceptibility to [the compound co-treated with Iron] (PMID 19620254)
- the compound metabolite inhibits the reaction [HTR1A protein inhibits the reaction [Colforsin results in increased abundance of Cyclic AMP]] (PMID 11356925)
- the compound inhibits the reaction [Lipopolysaccharides results in increased expression of IL12B mRNA] (PMID 15684433)
- [the compound results in increased abundance of Dinoprostone] promotes the reaction [IL1B protein results in increased expression of PTGS2 protein] (PMID 11112151)
- the compound promotes the reaction [Glucose results in increased secretion of INS protein] (PMID 17192482)
- N-(2-cyclohexyloxy-4-nitrophenyl)methanesulfonamide promotes the reaction [the compound results in increased secretion of INS protein] (PMID 17192482)
- phenidone promotes the reaction [the compound results in increased secretion of INS protein] (PMID 17192482)
- Aspirin inhibits the reaction [the compound results in increased expression of ITGA2B protein] (PMID 18413191)
- Glucose inhibits the reaction [Aspirin inhibits the reaction [the compound results in increased expression of ITGA2B protein]] (PMID 18413191)
- Aspirin inhibits the reaction [the compound results in increased expression of ITGB3 protein] (PMID 18413191)
- Glucose inhibits the reaction [Aspirin inhibits the reaction [the compound results in increased expression of ITGB3 protein]] (PMID 18413191)
- Quercetin inhibits the reaction [the compound results in increased expression of ITGB3 protein] (PMID 23249183)
- the compound results in increased expression of and results in increased phosphorylation of JUN protein (PMID 16704987)
- the compound promotes the reaction [KCNK10 protein results in increased transport of Potassium] (PMID 16075240)
- the compound promotes the reaction [KCNK2 protein results in increased transport of Potassium] (PMID 16075240)
- the compound promotes the reaction [KCNK4 protein results in increased transport of Potassium] (PMID 10767409, 16075240)
- allyl sulfide inhibits the reaction [the compound results in increased expression of KLF6 mRNA alternative form] (PMID 22486562)
- [the compound co-treated with Hydrogen Peroxide] results in increased expression of KLF6 protein (PMID 22486562)
- [the compound co-treated with SB 203580] results in decreased expression of KLF6 mRNA (PMID 22486562)
- [the compound co-treated with Vitamin K 3] results in increased expression of KLF6 protein (PMID 22486562)
- the compound inhibits the reaction [pyrazolanthrone results in decreased expression of KLF6 mRNA] (PMID 22486562)
- the compound inhibits the reaction [GW 4064 results in increased expression of KNG1 mRNA] (PMID 15307955)
- Aspirin inhibits the reaction [LDLR gene mutant form promotes the reaction [the compound results in increased abundance of 11-dehydro-thromboxane B2]] (PMID 20530721)
- dazoxiben inhibits the reaction [LDLR gene mutant form promotes the reaction [the compound results in increased abundance of 11-dehydro-thromboxane B2]] (PMID 20530721)
- LDLR gene mutant form promotes the reaction [the compound results in increased abundance of 11-dehydro-thromboxane B2] (PMID 20530721)
- tempol inhibits the reaction [LDLR gene mutant form promotes the reaction [the compound results in increased abundance of 11-dehydro-thromboxane B2]] (PMID 20530721)
- Ro 31-8220 inhibits the reaction [the compound results in increased phosphorylation of MAPT protein] (PMID 12605413)
- Isotretinoin inhibits the reaction [the compound results in increased expression of MMP13 mRNA] (PMID 16185265)
- Isotretinoin inhibits the reaction [the compound results in increased secretion of MMP13 protein] (PMID 16185265)
- Isotretinoin inhibits the reaction [the compound results in increased expression of MMP2 mRNA] (PMID 16185265)
- Isotretinoin inhibits the reaction [the compound results in increased secretion of MMP2 protein] (PMID 16185265)
- Isotretinoin inhibits the reaction [the compound results in increased expression of MMP9 mRNA] (PMID 16185265)
- Isotretinoin inhibits the reaction [the compound results in increased secretion of MMP9 protein] (PMID 16185265)
- the compound promotes the reaction [Zinc Sulfate results in increased expression of MT2A mRNA] (PMID 12566070)
- [Quercetin co-treated with the compound] results in decreased phosphorylation of MTOR protein (PMID 20551291)
- Adiponectin inhibits the reaction [the compound results in increased localization of NCF1 protein] (PMID 20832062)
- the compound affects the reaction [Zymosan analog affects the localization of NCF1 protein] (PMID 12101222)
- the compound affects the reaction [Zymosan analog affects the localization of NCF2 protein] (PMID 12101222)
- the compound results in increased cleavage of and results in increased secretion of NOX1 protein (PMID 20832062)
- Cholesterol, LDL affects the reaction [Adiponectin inhibits the reaction [the compound results in increased cleavage of NOX1 protein]] (PMID 20832062)
- the compound inhibits the reaction [Chenodeoxycholic Acid results in increased activity of NR1H4 protein] (PMID 15307955)
- 1,2-bis(2-aminophenoxy)ethane N,N,N',N'-tetraacetic acid acetoxymethyl ester inhibits the reaction [the compound results in increased cleavage of PARP1 protein] (PMID 19540902)
- [the compound co-treated with Iron] results in increased expression of PARP1 protein modified form (PMID 30626086)
- Plant Extracts inhibits the reaction [[the compound co-treated with Iron] results in increased expression of PARP1 protein modified form] (PMID 30626086)
- Dinoprostone promotes the reaction [the compound results in increased expression of PLA2G4A mRNA] (PMID 15878913)
- Flurbiprofen inhibits the reaction [the compound results in increased expression of PLA2G4A mRNA] (PMID 15878913)
- PLA2G5 protein promotes the reaction [N-Formylmethionine Leucyl-Phenylalanine results in increased abundance of the compound] (PMID 9495842)
- the compound inhibits the reaction [PON1 protein results in increased hydrolysis of Paraoxon] (PMID 15375178)
- the compound inhibits the reaction [PON1 protein results in increased hydrolysis of phenylacetic acid] (PMID 15375178)
- the compound binds to and results in increased activity of PPARA protein (PMID 10403814, 15491415)
- [the compound results in increased activity of PTGS1 protein] which results in increased susceptibility to 3,4-Methylenedioxyamphetamine (PMID 21163909)
- [[the compound results in increased activity of PTGS1 protein] which results in increased susceptibility to 3,4-Methylenedioxyamphetamine] which results in increased abundance of 8-Hydroxy-2'-Deoxyguanosine (PMID 21163909)
- [the compound results in increased activity of PTGS1 protein] which results in increased susceptibility to Methamphetamine (PMID 21163909)
- [[the compound results in increased activity of PTGS1 protein] which results in increased susceptibility to Methamphetamine] which results in increased abundance of 8-Hydroxy-2'-Deoxyguanosine (PMID 21163909)
- arzanol inhibits the reaction [[PTGS1 protein results in increased metabolism of the compound] which results in increased chemical synthesis of 12-hydroxy-5,8,10-heptadecatrienoic acid] (PMID 20933508)
- arzanol inhibits the reaction [[PTGS1 protein results in increased metabolism of the compound] which results in increased chemical synthesis of Thromboxane B2] (PMID 20933508)
- Aspirin inhibits the reaction [the compound results in increased activity of PTGS1 protein] (PMID 21163909)
- Aspirin inhibits the reaction [[the compound results in increased activity of PTGS1 protein] which results in increased susceptibility to Methamphetamine] (PMID 21163909)

Compound: Arachidonic Acid (MeSH D016718)
